Col25a1 (MGI:MGI:1924268)
GO-CAM causal activity model. Organism: Mus musculus.

Annotated activities:
- Col25a1 acts causally upstream of or within axonogenesis involved in innervation (occurs in tongue muscle; occurs in motor neuron) [mutant phenotype: PMID 24453327]
Other statements:
- Col25a1 (located in extracellular region) [sequence orthology: PMID 11927537]
- Col25a1 (located in plasma membrane) [sequence orthology: PMID 11927537]